Complex: GRIK2 homodimer
Species: Homo sapiens
Database: CORUM
Description: Native glutamate receptor ion channels are usually tetrameric assemblies containing two or more different subunits. Kainate receptors can form functional homomeric ion channels. The KA1 and KA2 subunits are obligate heteromers which function only in combination with GluR5-7. GluR6 (=GRIK2) assembles as both homodimer and homotetramer, GluR6 and KA2 (=GRIK5) coassemble as both heterodimers and heterotetramers with a 2:2 stoichiometry of assembly (PMID: 21791290).
Synonyms: GLUR6 homodimer
Functions: glutamate-gated receptor activity; kainate selective glutamate receptor activity; kainate selective glutamate receptor complex; protein homodimerization activity
Drugs: Topiramate reduces membrane depolarization by AMPA/Kainate receptors. The efficacy of topiramate in migraine is likely due to inhibitory effects on the AMPA and kainate subtypes of glutamate receptors and, to a lesser extent, voltage-gated calcium channels (PMID: 32119417). Topiramate was also found to alter the gut microbiome to aid in its anti-seizure effect (PMID: 37942078).
Cell line: HEK293 cells
Purification: western blot; x-ray crystallography
Reference: PMID 21791290

Subunits (1):
- GRIK2 (glutamate ionotropic receptor kainate type subunit 2): Glutamate receptor ionotropic, kainate 2; 2 copies
